Organism: Polynucleobacter asymbioticus (strain DSM 18221 / CIP 109841 / QLW-P1DMWA-1) (Polynucleobacter necessarius subsp. asymbioticus)

Sub-pathway: L-histidine from 5-phospho-alpha-D-ribose 1-diphosphate
Step 1 of 9: ATP phosphoribosyltransferase regulatory subunit, gene hisZ (Pnuc_1282), UniProt A4SYD2
  Location: Cytoplasm
  Function: Required for the first step of histidine biosynthesis. May allow the feedback regulation of ATP phosphoribosyltransferase activity by histidine.
  Evidence for the pathway: by sequence model
Step 4 of 9: 1-(5-phosphoribosyl)-5-[(5-phosphoribosylamino)methylideneamino] imidazole-4-carboxamide isomerase, gene hisA (Pnuc_0111), UniProt A4SV19, EC 5.3.1.16
  1-(5-phospho-beta-D-ribosyl)-5-[(5-phospho-beta-D-ribosylamino)methylideneamino]imidazole-4-carboxamide = 5-[(5-phospho-1-deoxy-D-ribulos-1-ylimino)methylamino]-1-(5-phospho-beta-D-ribosyl)imidazole-4-carboxamide [RHEA:15469]
  Location: Cytoplasm
  Evidence for the pathway: by sequence model
Step 5 of 9: Imidazole glycerol phosphate synthase subunit HisF, gene hisF (Pnuc_0112), UniProt A4SV20, EC 4.3.2.10
  5-[(5-phospho-1-deoxy-D-ribulos-1-ylimino)methylamino]-1-(5-phospho-beta-D-ribosyl)imidazole-4-carboxamide + L-glutamine = D-erythro-1-(imidazol-4-yl)glycerol 3-phosphate + 5-amino-1-(5-phospho-beta-D-ribosyl)imidazole-4-carboxamide + L-glutamate + H(+) [RHEA:24793]
  Location: Cytoplasm
  Evidence for the pathway: by sequence model
Step 6 of 9: Imidazoleglycerol-phosphate dehydratase, gene hisB (Pnuc_0109), UniProt A4SV17, EC 4.2.1.19
  D-erythro-1-(imidazol-4-yl)glycerol 3-phosphate = 3-(imidazol-4-yl)-2-oxopropyl phosphate + H2O [RHEA:11040]
  Location: Cytoplasm
  Evidence for the pathway: by sequence model

Pathway: L-histidine biosynthesis (amino-acid biosynthesis) in Polynucleobacter asymbioticus (strain DSM 18221 / CIP 109841 / QLW-P1DMWA-1) (Polynucleobacter necessarius subsp. asymbioticus).
